Organism: Mus musculus
Source: CORUM
Cell line: Testis
Purification: affinity chromatography technologies
Reference: PMID 21224844

Subunits (7):
- Catsper1 (cation channel, sperm associated 1): Cation channel sperm-associated protein 1
- Catsper2 (cation channel, sperm associated 2): Cation channel sperm-associated protein 2
- Catsper3 (cation channel, sperm associated 3): Cation channel sperm-associated protein 3
- Catsper4 (cation channel, sperm associated 4): Cation channel sperm-associated protein 4
- Catsperb (cation channel sperm associated auxiliary subunit beta): Cation channel sperm-associated protein subunit beta
- Catsperd (cation channel sperm associated auxiliary subunit delta): Cation channel sperm-associated protein subunit delta
- Catsperg2 (cation channel sperm associated auxiliary subunit gamma 2): Cation channel sperm-associated protein subunit gamma 2

Complex: Catsper complex, testis-specific
The Catsper channel is a sperm-specific, Ca2+-permeable, pH-dependent, and low voltage-dependent channel that is essential for the hyperactivity of sperm flagellum, chemotaxis towards the egg, capacitation and acrosome reaction. All of these physiological events require calcium entry into sperm cells. Catsper genes are exclusively expressed in the testis during spermatogenesis, and are sensitive to ion channel-induced pH change, such as NHEs, Ca2+ATPase, K+ channel, Hv1 channel and HCO3- transporters. The Catsper channel is regulated by some physiological stimulants, such as progesterone, cyclic nucleotides (e.g., cAMP, cGMP), zona pellucida (ZP) glycoproteins and bovine serum albumin (BSA). All of these factors normally stimulate Ca2+ entry into sperm through the Catsper channel (PMID:28810916).
Functions: calcium activated cation channel activity; flagellated sperm motility; regulation of cilium beat frequency involved in ciliary motility
